ningetinib
Type: synthetic organic

Targets:
- AXL receptor tyrosine kinase [AXL] (inhibitor, inhibition; pIC50 8.0; human)
- kinase insert domain receptor [KDR] (inhibitor, inhibition; pIC50 7.4; human)
- MET proto-oncogene, receptor tyrosine kinase [MET] (inhibitor, inhibition; pIC50 7.7; human)